Possible Homo sapiens genes, matched automatically to the figure's text: RRAD, PRB1, UCP1, MCU, WDTC1, ATP8A2

Caption: Pathways and components include the electron transport chain (complexes I-IV), ATP synthase (complex V), uncoupling proteins (UCP), mitochondrial Ca2+ uniporter (MCU), mitochondrial permeability transition pore (MPTP) and proton motive force (PMF, made up of membrane potential and the proton gradient). A. The moment just before ionizing radiation-induced ROS (radROS) and Ca2+ arrive at and cross the membranes (blue pathways), showing normal, coupled respiration at moderate levels of O2 uptake and ATP synthesis, accompanied by moderate electron leak and mtROS. B. The moment just after radROS and Ca2+ (at physiological levels) stimulate transient depolarization, ATP synthesis and O2 uptake, leading to electron emission from the electron transport chain, mtROS surge on both sides of membrane and UCP partial uncoupling (blue pathway). Overload Ca2+ influx and excessive mtROS cause Ca2+ to leave the mitochondrion via the MPTP and lead to apoptosis (blue dashed pathway).
Paper: Mitochondrial stress controls the radiosensitivity of the oxygen effect: Implications for radiotherapy. Richard B. Richardson, et al. Oncotarget. 2016 Apr 19;7(16):21469-21483. PMC5008299, F1a
Pathway figure: Mitochondrial stress controls the radiosensitivity of the oxygen effect: Implications for radiotherapy
